L-rhamnose degradation in Escherichia coli O157:H7

Class: Carbohydrate degradation

Sub-pathway: glycerone phosphate from L-rhamnose
Step 1 of 3: L-rhamnose isomerase, gene rhaA (Z5447), UniProt P58506, EC 5.3.1.14
  L-rhamnopyranose = L-rhamnulose [RHEA:23160]
  Cofactors: Mn(2+)
  Location: Cytoplasm
  Evidence for the pathway: by sequence model
Step 2 of 3: Rhamnulokinase, gene rhaB (Z5448), UniProt Q8X899, EC 2.7.1.5
  L-rhamnulose + ATP = L-rhamnulose 1-phosphate + ADP + H(+) [RHEA:20117]
  Cofactors: Mg(2+)
  Evidence for the pathway: by sequence model
Step 3 of 3: Rhamnulose-1-phosphate aldolase, gene rhaD (Z5446), UniProt Q8X8A1, EC 4.1.2.19
  L-rhamnulose 1-phosphate = (S)-lactaldehyde + dihydroxyacetone phosphate [RHEA:19689]
  Cofactors: Zn(2+)
  Location: Cytoplasm
  Evidence for the pathway: by sequence model
